One subsystem of Recon3D, a genome-scale metabolic model of Homo sapiens, version 3.01: 16 reactions and 15 genes.

1. Alpha-Mannosidase, EC 3.2.1.24
   2 H2O + (Alpha-D-Mannosyl)2-Beta-D-Mannosyl-N-Acetylglucosamine → 2 D-Mannose + Beta-1,4-Mannose-N-Acetylglucosamine  (cytosol)
   Genes: MAN2C1

2. Endo-Beta-N-Acetylglucosaminidase, EC 3.2.1.96
   H2O + De-Fuc Form Of Pa6 (Wo Peptide Linkage) → N-Acetyl-D-Glucosamine + De-Fuc, Reducing GlcNac Removed Form Of Pa6 (w/o Peptide Linkage)  (cytosol)
   Genes: ENGASE
   Evidence: PMID 12114544

3. Sialidase, EC 3.2.1.18
   2 H2O + De-Fuc, Reducing GlcNac Removed Form Of Pa6 (w/o Peptide Linkage) → 2 N-Acetylneuraminate + De-Fuc, Reducing GlcNac Removed, De-Sia Form Of Pa6 (W/O Peptide Linkage)  (cytosol)
   Genes: NEU2 or NEU4
   Evidence: PMID 10191093

4. Endo-Beta-N-Acetylglucosaminidase, EC 3.2.1.96
   H2O + N2M2Nmasn (W/O Peptide Linkage) → N-Acetyl-D-Glucosamine + Reducing GlcNac Removed Form Of N2M2Nmasn (W/O Peptide)  (cytosol)
   Genes: ENGASE
   Evidence: PMID 12114544

5. Alpha-Fucosidase, Extracellular, EC 3.2.1.51
   H2O + Pa6 → L-Fucose + De-Fuc Form Of Pa6  (extracellular space)
   Genes: FUCA2

6. Alpha-Fucosidase, Lysosomal, EC 3.2.1.51
   H2O + Pa6 → L-Fucose + De-Fuc Form Of Pa6  (lysosome)
   Genes: FUCA1

7. Glycosylasparaginase, Lysosomal, EC 3.5.1.26
   H2O + De-Fuc Form Of Pa6 → Protein Asparagine + De-Fuc Form Of Pa6 (Wo Peptide Linkage)  (lysosome)
   Genes: AGA

8. Endo-Beta-N-Acetylglucosaminidase, Lysosomal, EC 3.2.1.96
   H2O + De-Fuc Form Of Pa6 (Wo Peptide Linkage) → N-Acetyl-D-Glucosamine + De-Fuc, Reducing GlcNac Removed Form Of Pa6 (w/o Peptide Linkage)  (lysosome)

9. Sialidase, Lysosomal, EC 3.2.1.18
   2 H2O + De-Fuc, Reducing GlcNac Removed Form Of Pa6 (w/o Peptide Linkage) → 2 N-Acetylneuraminate + De-Fuc, Reducing GlcNac Removed, De-Sia Form Of Pa6 (W/O Peptide Linkage)  (lysosome)
   Genes: CTSA and GLB1 and GALNS and NEU1
   Evidence: PMID 11550799, 1755850, 1794986, 1953646, 2111707, 3143362, 39554, 7213753, 7575473, 8985184, 9020182, 9054950

10. Beta-Galactosidase, Lysosomal, EC 3.2.1.23
   2 H2O + De-Fuc, Reducing GlcNac Removed, De-Sia Form Of Pa6 (W/O Peptide Linkage) → De-Fuc, Reducing GlcNac Removed, De-Sia, De-Gal Form Of Pa6 (W/O Peptide Linkage) + 2 D-Galactose  (lysosome)
   Genes: (CTSA and GLB1 and GALNS and NEU1) or (CTSA and GLB1)
   Evidence: PMID 11550799, 1755850, 1794986, 1953646, 2111707, 3143362, 39554, 7213753, 7575473, 8985184, 9020182, 9054950

11. Beta-N-Acetylhexosaminidase, Lysosomal, EC 3.2.1.52
   2 H2O + De-Fuc, Reducing GlcNac Removed, De-Sia, De-Gal Form Of Pa6 (W/O Peptide Linkage) → (Alpha-D-Mannosyl)2-Beta-D-Mannosyl-N-Acetylglucosamine + 2 N-Acetyl-D-Glucosamine  (lysosome)
   Genes: HEXA or HEXB or (HEXA and HEXB)
   Evidence: PMID 10336991, 11707436, 12706724

12. Alpha-Mannosidase, Lysosomal, EC 3.2.1.24
   2 H2O + (Alpha-D-Mannosyl)2-Beta-D-Mannosyl-N-Acetylglucosamine → 2 D-Mannose + Beta-1,4-Mannose-N-Acetylglucosamine  (lysosome)
   Genes: MAN2B1
   Evidence: PMID 8910458

13. Beta-Mannosidase, Lysosomal, EC 3.2.1.25
   H2O + Beta-1,4-Mannose-N-Acetylglucosamine → D-Mannose + N-Acetyl-D-Glucosamine  (lysosome)
   Genes: MANBA
   Evidence: PMID 9384606

14. Glycosylasparaginase, Lysosomal, EC 3.5.1.26
   H2O + N-Acetyl-Beta-D-Glucosaminyl-1,2-Alpha-D-Mannosyl-1,3-(N-Acetyl-Beta-D-Glucosaminyl-1,2-Alpha-D-Mannosyl-1,6)-(N-Acetyl-Beta-D-Glucosaminyl-1,4)-Beta-D-Mannosyl-1,4-N-Acetyl-Beta-D-Glucosaminyl-R → Protein Asparagine + N2M2Nmasn (W/O Peptide Linkage)  (lysosome)
   Genes: AGA

15. Endo-Beta-N-Acetylglucosaminidase, Lysosomal, EC 3.2.1.96
   H2O + N2M2Nmasn (W/O Peptide Linkage) → N-Acetyl-D-Glucosamine + Reducing GlcNac Removed Form Of N2M2Nmasn (W/O Peptide)  (lysosome)

16. Beta-N-Acetylhexosaminidase, Lysosomal, EC 3.2.1.52
   3 H2O + Reducing GlcNac Removed Form Of N2M2Nmasn (W/O Peptide) → (Alpha-D-Mannosyl)2-Beta-D-Mannosyl-N-Acetylglucosamine + 3 N-Acetyl-D-Glucosamine  (lysosome)
   Genes: HEXA or HEXB or (HEXA and HEXB)
   Evidence: PMID 10336991, 11707436, 12706724

Subsystem: N-glycan degradation